Relations of Homo sapiens OR8D4 in Comparative Toxicogenomics Database, through Pathway Commons

OR8D4 is affected by benzo[a]pyrene [PMID 27901495].